Pathway: LPS lipid A biosynthesis
Organism: Burkholderia cenocepacia (strain ATCC BAA-245 / DSM 16553 / LMG 16656 / NCTC 13227 / J2315 / CF5610) (Burkholderia cepacia (strain J2315))

Class: Bacterial outer membrane biogenesis

Member: Bifunctional protein GlmU, gene glmU (BceJ2315_06080), UniProt B4E935, EC 2.7.7.23, 2.3.1.157
  alpha-D-glucosamine 1-phosphate + acetyl-CoA = N-acetyl-alpha-D-glucosamine 1-phosphate + CoA + H(+) [RHEA:13725]
  N-acetyl-alpha-D-glucosamine 1-phosphate + UTP + H(+) = UDP-N-acetyl-alpha-D-glucosamine + diphosphate [RHEA:13509]
  Cofactors: Mg(2+)
  Location: Cytoplasm
  Function: Catalyzes the last two sequential reactions in the de novo biosynthetic pathway for UDP-N-acetylglucosamine (UDP-GlcNAc). The C-terminal domain catalyzes the transfer of acetyl group from acetyl coenzyme A to glucosamine-1-phosphate (GlcN-1-P) to produce N-acetylglucosamine-1-phosphate (GlcNAc-1-P), which is converted into UDP-GlcNAc by the transfer of uridine 5-monophosphate (from uridine 5-triphosphate), a reaction catalyzed by the N-terminal domain.
  Evidence for the pathway: by sequence model
Member: Lipid-A-disaccharide synthase, gene lpxB (BceJ2315_20400), UniProt B4ECL8, EC 2.4.1.182
  a lipid X + a UDP-2-N,3-O-bis[(3R)-3-hydroxyacyl]-alpha-D-glucosamine = a lipid A disaccharide + UDP + H(+) [RHEA:67828]
  Evidence for the pathway: by sequence model
Member: UDP-3-O-acylglucosamine N-acyltransferase, gene lpxD (BceJ2315_20430), UniProt B4ECM1, EC 2.3.1.191
  a UDP-3-O-[(3R)-3-hydroxyacyl]-alpha-D-glucosamine + a (3R)-hydroxyacyl-[ACP] = a UDP-2-N,3-O-bis[(3R)-3-hydroxyacyl]-alpha-D-glucosamine + holo-[ACP] + H(+) [RHEA:53836]
  Function: Catalyzes the N-acylation of UDP-3-O-acylglucosamine using 3-hydroxyacyl-ACP as the acyl donor. Is involved in the biosynthesis of lipid A, a phosphorylated glycolipid that anchors the lipopolysaccharide to the outer membrane of the cell.
  Evidence for the pathway: by sequence model
